Transport in Levilactobacillus brevis (part 2 of 2)
Subsystem of Ankrah2021 - Genome scale metabolic model of Drosophila gut microbe Lactobacillus brevis (BioModels MODEL2002040005), a genome-scale metabolic model of Levilactobacillus brevis. It holds 184 reactions and 106 genes.

reaction | equation | compartment | EC | gene rule | PMID
ARBabc: L-arabinose transport via ABC system | L-Arabinose [extracellular] + ATP [cytoplasm] + H2O [cytoplasm] => ADP [cytoplasm] + L-Arabinose [cytoplasm] + H+ [cytoplasm] + Phosphate [cytoplasm] | several | 3.6.3.17 | no_Lb_equivalent | -
ARBt2r: L-arabinose transport via proton symport | L-Arabinose [extracellular] + H+ [extracellular] <=> L-Arabinose [cytoplasm] + H+ [cytoplasm] | several | - | LbDm2_1150 | -
BTDt1__RR: BTDt1-RR | (R,R)-2,3-Butanediol [cytoplasm] <=> (R,R)-2,3-Butanediol [extracellular] | several | - | non-geneassociatedreaction | -
BZALt: Benzaldehyde transport | Benzaldehyde [cytoplasm] <=> Benzaldehyde [extracellular] | several | - | non-geneassociatedreaction | -
CELBpts: Cellobiose transport via PEPPyr PTS | Cellobiose [extracellular] + Phosphoenolpyruvate [cytoplasm] => 6-Phospho-beta-D-glucosyl-(1,4)-D-glucose [cytoplasm] + Pyruvate [cytoplasm] | several | - | LbDm2_0986 and LbDm2_0889 and LbDm2_2641 | -
CITt6 | Citrate [extracellular] + H+ [extracellular] <=> Citrate [cytoplasm] + H+ [cytoplasm] | several | - | non-geneassociatedreaction | -
DDGLCNt2rpp: 2-dehydro-3-deoxy-D-gluconate transport via proton symport, reversible | 2-Dehydro-3-deoxy-D-gluconate [extracellular] + H+ [extracellular] <=> 2-Dehydro-3-deoxy-D-gluconate [cytoplasm] + H+ [cytoplasm] | several | - | LbDm2_1002 | -
DHAt: Dihydroxyacetone transport via facilitated diffusion | Dihydroxyacetone [extracellular] <=> Dihydroxyacetone [cytoplasm] | several | - | LbDm2_0824 | -
DIACTt: Diacetyl diffusion | Diacetyl [cytoplasm] <=> Diacetyl [extracellular] | several | - | non-geneassociatedreaction | -
D__LACt2: D-LACt2 | H+ [extracellular] + D-Lactate [extracellular] <=> H+ [cytoplasm] + D-Lactate [cytoplasm] | several | - | no_Lb_equivalent | -
DRIBt2: Deoxyribose transport in via proton symporter | Thyminose [extracellular] + H+ [extracellular] => Thyminose [cytoplasm] + H+ [cytoplasm] | several | - | LbDm2_0854 | -
ETHAt2 | Ethanolamine [extracellular] + H+ [extracellular] <=> Ethanolamine [cytoplasm] + H+ [cytoplasm] | several | - | LbDm2_0823 and LbDm2_0826 and LbDm2_0827 and LbDm2_0835 and LbDm2_0836 | -
ETOHt1 | Ethanol [extracellular] <=> Ethanol [cytoplasm] | several | - | non-geneassociatedreaction | -
FORt2: Formate transport in via proton symport | Formate [extracellular] + H+ [extracellular] <=> Formate [cytoplasm] + H+ [cytoplasm] | several | - | non-geneassociatedreaction | -
FRUpts: D-fructose transport via PEP:Pyr PTS | D-Fructose [extracellular] + Phosphoenolpyruvate [cytoplasm] => D-Fructose 1-phosphate [cytoplasm] + Pyruvate [cytoplasm] | several | - | no_Lb_equivalent | -
FUCt: L-fucose transport via proton symport | L-Fucose [extracellular] + H+ [extracellular] <=> L-Fucose [cytoplasm] + H+ [cytoplasm] | several | - | no_DmCS_equivalent | -
GALTpts: Galactitol transport via PEP:Pyr PTS | Galactitol [extracellular] + Phosphoenolpyruvate [cytoplasm] => Galactitol 1-phosphate [cytoplasm] + Pyruvate [cytoplasm] | several | - | no_Lb_equivalent | -
GLCabc: D-glucose transport via ABC system | ATP [cytoplasm] + D-Glucose [extracellular] + H2O [cytoplasm] => ADP [cytoplasm] + D-Glucose [cytoplasm] + H+ [cytoplasm] + Phosphate [cytoplasm] | several | 3.6.3.17 | no_Lb_equivalent | -
GLCpts: D-glucose transport via PEP:Pyr PTS | D-Glucose [extracellular] + Phosphoenolpyruvate [cytoplasm] => D-Glucose 6-phosphate [cytoplasm] + Pyruvate [cytoplasm] | several | - | no_Lb_equivalent | -
GLCt | D-Glucose [extracellular] + H+ [extracellular] => D-Glucose [cytoplasm] + H+ [cytoplasm] | several | - | LbDm2_0855 or LbDm2_0132 | -
GLCNt | D-Gluconate [extracellular] + H+ [extracellular] <=> D-Gluconate [cytoplasm] + H+ [cytoplasm] | several | - | - | -
GLYC3Pabc: Sn-Glycerol 3-phosphate transport via ABC system | ATP [cytoplasm] + Glycerol 3-phosphate [extracellular] + H2O [cytoplasm] => ADP [cytoplasm] + Glycerol 3-phosphate [cytoplasm] + H+ [cytoplasm] + Phosphate [cytoplasm] | several | 3.6.3.20 | LbDm2_1417 | -
GLYC3Pt | Glycerol 3-phosphate [extracellular] + H+ [extracellular] => Glycerol 3-phosphate [cytoplasm] + H+ [cytoplasm] | several | - | LbDm2_2073 | -
GLYCLTt2r: Glycolate transport via proton symport, reversible | Glycolate [extracellular] + H+ [extracellular] <=> Glycolate [cytoplasm] + H+ [cytoplasm] | several | - | non-geneassociatedreaction | -
HPLACt6 | (R)-3-(4-Hydroxyphenyl)lactate [cytoplasm] + H+ [cytoplasm] <=> (R)-3-(4-Hydroxyphenyl)lactate [extracellular] + H+ [extracellular] | several | - | non-geneassociatedreaction | -
IMLACt6 | H+ [cytoplasm] + imidazole lactate [cytoplasm] <=> H+ [extracellular] + imidazole lactate [extracellular] | several | - | non-geneassociatedreaction | -
INDLACt | Indolelactate [cytoplasm] => Indolelactate [extracellular] | several | - | non-geneassociatedreaction | -
LCTSt6 | H+ [extracellular] + Lactose [extracellular] <=> H+ [cytoplasm] + Lactose [cytoplasm] | several | - | LbDm2_1458 or LbDm2_1458 | -
MALt2 | H+ [extracellular] + L-Malate [extracellular] <=> H+ [cytoplasm] + L-Malate [cytoplasm] | several | - | LbDm2_0464 | -
MALTabc: Maltose transport via ABC system | ATP [cytoplasm] + H2O [cytoplasm] + Maltose [extracellular] => ADP [cytoplasm] + H+ [cytoplasm] + Maltose [cytoplasm] + Phosphate [cytoplasm] | several | 3.6.3.19 | no_Lb_equivalent | -
MANpts: D-mannose transport via PEP:Pyr PTS | D-Mannose [extracellular] + Phosphoenolpyruvate [cytoplasm] => D-Mannose 6-phosphate [cytoplasm] + Pyruvate [cytoplasm] | several | - | (LbDm2_0455 and LbDm2_0456 and LbDm2_0453 and LbDm2_0454 and LbDm2_0889 and LbDm2_2641) or (LbDm2_0453 and LbDm2_0455 and LbDm2_0456 and LbDm2_0889 and LbDm2_2641) | -
MELIBt2: Melibiose transport in via symport | H+ [extracellular] + Melibiose [extracellular] => H+ [cytoplasm] + Melibiose [cytoplasm] | several | - | LbDm2_2127 or LbDm2_2774 | -
METHALt | Methional [cytoplasm] <=> Methional [extracellular] | several | - | non-geneassociatedreaction | -
MNLpts: Mannitol transport via PEP:Pyr PTS | D-Mannitol [extracellular] + Phosphoenolpyruvate [cytoplasm] => D-Mannitol 1-phosphate [cytoplasm] + Pyruvate [cytoplasm] | several | - | no_Lb_equivalent | -
MTHGXLt: Methylglyoxal transport (cytosol to extracellular) | Methylglyoxal [cytoplasm] <=> Methylglyoxal [extracellular] | several | - | - | -
OROt6 | H+ [extracellular] + Orotate [extracellular] <=> H+ [cytoplasm] + Orotate [cytoplasm] | several | - | non-geneassociatedreaction | -
PABAt | 4-Aminobenzoate [extracellular] <=> 4-Aminobenzoate [cytoplasm] | several | - | non-geneassociatedreaction | -
PHENt | Phenol [cytoplasm] <=> Phenol [extracellular] | several | - | non-geneassociatedreaction | -
PHLACt | Phenyl lactate [cytoplasm] => Phenyl lactate [extracellular] | several | - | non-geneassociatedreaction | -
RIBt2: Ribose transport in via proton symporter | H+ [extracellular] + D-Ribose [extracellular] => H+ [cytoplasm] + D-Ribose [cytoplasm] | several | - | LbDm2_0618 or LbDm2_0854 | -
SBTpts: D-sorbitol transport via PEP:Pyr PTS | Phosphoenolpyruvate [cytoplasm] + D-Sorbitol [extracellular] => Pyruvate [cytoplasm] + D-Sorbitol 6-phosphate [cytoplasm] | several | - | no_Lb_equivalent | -
SUCCOAtr | Succinyl-CoA [extracellular] <=> Succinyl-CoA [cytoplasm] | several | - | - | -
SUCCt6 | H+ [extracellular] + Succinate [extracellular] <=> H+ [cytoplasm] + Succinate [cytoplasm] | several | - | non-geneassociatedreaction | -
TREpts: Trehalose transport via PEP:Pyr PTS | Phosphoenolpyruvate [cytoplasm] + Trehalose [extracellular] => Pyruvate [cytoplasm] + alpha,alpha'-Trehalose 6-phosphate [cytoplasm] | several | 2.7.1.69 | LbDm2_0889 and LbDm2_2641 | -
XYLt: D xylose reversible transport | H+ [extracellular] + D-Xylose [extracellular] <=> H+ [cytoplasm] + D-Xylose [cytoplasm] | several | - | LbDm2_1150 or LbDm2_1045 or LbDm2_1738 | -
ASO3tr | arsenite [cytoplasm] + ATP [cytoplasm] + H2O [cytoplasm] => ADP [cytoplasm] + arsenite [extracellular] + H+ [cytoplasm] + Phosphate [cytoplasm] | several | 3.6.3.16 | - | -
CO2ex | CO2 [cytoplasm] => CO2 [extracellular] | several | - | - | -
FE2abc: Iron (II) transport via ABC system | ATP [cytoplasm] + Fe2+ [extracellular] + H2O [cytoplasm] => ADP [cytoplasm] + Fe2+ [cytoplasm] + H+ [cytoplasm] + Phosphate [cytoplasm] | several | - | no_Lb_equivalent | -
FE2tex: Iron (II) transport via diffusion (extracellular to periplasm) | Fe2+ [extracellular] <=> Fe2+ [cytoplasm] | several | - | - | -
FE3abc: Iron (III) transport via ABC system | ATP [cytoplasm] + Fe3+ [extracellular] + H2O [cytoplasm] => ADP [cytoplasm] + Fe3+ [cytoplasm] + H+ [cytoplasm] + Phosphate [cytoplasm] | several | 3.6.3.30 | - | -
H2tr | H2 [extracellular] <=> H2 [cytoplasm] | several | - | - | -
H2Otr | H2O [extracellular] <=> H2O [cytoplasm] | several | - | - | -
H2SO: Hydrogen sulfide oxidation | Hydrogen sulfide + 2 O2 => 2 H+ + Sulfate | cytoplasm | - | - | -
SO4t4 | Sodium [extracellular] + Sulfate [extracellular] <=> Sodium [cytoplasm] + Sulfate [cytoplasm] | several | - | no_Lb_equivalent | -
H2Str | Hydrogen sulfide [cytoplasm] <=> Hydrogen sulfide [extracellular] | several | - | - | -
MNabc: Manganese transport via ABC system | ATP [cytoplasm] + H2O [cytoplasm] + Mn2+ [extracellular] => ADP [cytoplasm] + H+ [cytoplasm] + Mn2+ [cytoplasm] + Phosphate [cytoplasm] | several | 3.6.3.35 | LbDm2_0885 or LbDm2_0462 or LbDm2_2325 or LbDm2_0594 | -
MNt2: Manganese transport in via proton symport | H+ [extracellular] + Mn2+ [extracellular] => H+ [cytoplasm] + Mn2+ [cytoplasm] | several | - | LbDm2_0898 or LbDm2_0998 or LbDm2_1115 | -
NAt3_2: Sodium proton antiporter (H:NA is 2) | 2 H+ [extracellular] + Sodium [cytoplasm] => 2 H+ [cytoplasm] + Sodium [extracellular] | several | - | LbDm2_1587 or LbDm2_0574 or LbDm2_1556 | -
O2tex: Oxygen transport via diffusion (extracellular to periplasm) | O2 [extracellular] => O2 [cytoplasm] | several | - | - | -
PIabc: Phosphate transport via ABC system | ATP [cytoplasm] + H2O [cytoplasm] + Phosphate [extracellular] <=> ADP [cytoplasm] + H+ [cytoplasm] + 2 Phosphate [cytoplasm] | several | 3.6.3.27 | LbDm2_0528 and LbDm2_0528 and LbDm2_0529 and LbDm2_0530 and LbDm2_0531 and LbDm2_0532 and LbDm2_0533 | -
PIt6 | H+ [extracellular] + Phosphate [extracellular] <=> H+ [cytoplasm] + Phosphate [cytoplasm] | several | - | non-geneassociatedreaction | -
ADEt2: Adenine transport in via proton symport | Adenine [extracellular] + H+ [extracellular] <=> Adenine [cytoplasm] + H+ [cytoplasm] | several | - | LbDm2_0904 | -
CSNt6 | Cytosine [extracellular] + H+ [extracellular] <=> Cytosine [cytoplasm] + H+ [cytoplasm] | several | - | LbDm2_0904 | -
DCYTt: Deoxycytidine transport via diffusion | Deoxycytidine [extracellular] + H+ [extracellular] <=> Deoxycytidine [cytoplasm] + H+ [cytoplasm] | several | - | - | -
dUMPt | dUMP [extracellular] + H+ [extracellular] <=> dUMP [cytoplasm] + H+ [cytoplasm] | several | - | - | -
DURIt: Deoxyuridine transport via diffusion | Deoxyuridine [extracellular] + H+ [extracellular] <=> Deoxyuridine [cytoplasm] + H+ [cytoplasm] | several | - | - | -
GUAt2 | Guanine [extracellular] + H+ [extracellular] => Guanine [cytoplasm] + H+ [cytoplasm] | several | - | LbDm2_0904 or LbDm2_1878 | -
HYXNt: Hypoxanthine transport | H+ [extracellular] + Hypoxanthine [extracellular] <=> H+ [cytoplasm] + Hypoxanthine [cytoplasm] | several | - | LbDm2_1878 or LbDm2_1878 | -
INSt2r | H+ [extracellular] + Inosine [extracellular] <=> H+ [cytoplasm] + Inosine [cytoplasm] | several | - | non-geneassociatedreaction | -
THMDt2: Thymidine transport in via proton symport | H+ [extracellular] + Thymidine [extracellular] => H+ [cytoplasm] + Thymidine [cytoplasm] | several | - | LbDm2_1624 | -
URAt2: Uracil transport in via proton symport | H+ [extracellular] + Uracil [extracellular] <=> H+ [cytoplasm] + Uracil [cytoplasm] | several | - | LbDm2_2751 | -
URIt: Uridine facilated transport in cytosol | H+ [extracellular] + Uridine [extracellular] <=> H+ [cytoplasm] + Uridine [cytoplasm] | several | - | - | -
XANt2r | H+ [extracellular] + Xanthine [extracellular] <=> H+ [cytoplasm] + Xanthine [cytoplasm] | several | - | LbDm2_1394 | -
4AHMMPtex | 4-Amino-5-hydroxymethyl-2-methylpyrimidine [extracellular] => 4-Amino-5-hydroxymethyl-2-methylpyrimidine [cytoplasm] | several | - | LbDm2_1385 and LbDm2_1386 | -
5MTHFtex | 5-Methyltetrahydrofolate [extracellular] => 5-Methyltetrahydrofolate [cytoplasm] | several | - | - | -
BTNt2i: Biotin uptake | Biotin [extracellular] + H+ [extracellular] => Biotin [cytoplasm] + H+ [cytoplasm] | several | - | LbDm2_0288 | -
COAtex | CoA [cytoplasm] <=> CoA [extracellular] | several | - | - | -
DHPTtex | Dihydropteroate [extracellular] => Dihydropteroate [cytoplasm] | several | - | - | -
DXYL5Ptex | 1-deoxy-D-xylulose 5-phosphate [extracellular] => 1-deoxy-D-xylulose 5-phosphate [cytoplasm] | several | - | - | -
FOLt: Folate transport via proton simport | Folate [extracellular] + H+ [extracellular] <=> Folate [cytoplasm] + H+ [cytoplasm] | several | - | non-geneassociatedreaction | -
NACUP | Nicotinate [extracellular] => Nicotinate [cytoplasm] | several | - | non-geneassociatedreaction | -
NMNP: NMN permease | Nicotinamide D-ribonucleotide [cytoplasm] <=> Nicotinamide D-ribonucleotide [extracellular] | several | - | LbDm2_0411 | -
PDXt2 | H+ [extracellular] + Pyridoxine [extracellular] => H+ [cytoplasm] + Pyridoxine [cytoplasm] | several | - | non-geneassociatedreaction | -
PNTOt2: Pantothenate reversible transport via proton symport | H+ [extracellular] + (R)-Pantothenate [extracellular] <=> H+ [cytoplasm] + (R)-Pantothenate [cytoplasm] | several | - | non-geneassociatedreaction | -
PYDAMt | H+ [extracellular] + Pyridoxamine [extracellular] <=> H+ [cytoplasm] + Pyridoxamine [cytoplasm] | several | - | non-geneassociatedreaction | -
PYDX5P2tr | Pyridoxal 5-phosphate [extracellular] <=> Pyridoxal 5-phosphate [cytoplasm] | several | - | - | -
RIBFLVt2: Riboflavin transport in via proton symport | H+ [extracellular] + Riboflavin [extracellular] => H+ [cytoplasm] + Riboflavin [cytoplasm] | several | - | LbDm2_0112 | -
ARGabcpp: L-arginine transport via ABC system | L-Arginine [extracellular] + ATP [cytoplasm] + H2O [cytoplasm] => ADP [cytoplasm] + L-Arginine [cytoplasm] + H+ [cytoplasm] + Phosphate [cytoplasm] | several | 3.6.3.21 | - | -
ARGORNt7: Arginine/ornithine antiporter | L-Arginine [extracellular] + Ornithine [cytoplasm] <=> L-Arginine [cytoplasm] + Ornithine [extracellular] | several | - | LbDm2_0983 | -
ARGt3pp: L-arginine transport out via proton antiport (cytoplasm to periplasm) | L-Arginine [cytoplasm] + H+ [extracellular] => L-Arginine [extracellular] + H+ [cytoplasm] | several | - | LbDm2_1220 | -
GLUABUTt7: 4-aminobutyrate/glutamate antiport | 4-Aminobutanoate [cytoplasm] + L-Glutamate [extracellular] => 4-Aminobutanoate [extracellular] + L-Glutamate [cytoplasm] | several | - | LbDm2_1250 | -
GABAt6 | 4-Aminobutanoate [extracellular] + H+ [extracellular] <=> 4-Aminobutanoate [cytoplasm] + H+ [cytoplasm] | several | - | non-geneassociatedreaction | -
HISt2 | H+ [extracellular] + L-Histidine [extracellular] => H+ [cytoplasm] + L-Histidine [cytoplasm] | several | - | non-geneassociatedreaction | -
HISTAap | L-Histidine [cytoplasm] + Histamine [extracellular] <=> L-Histidine [extracellular] + Histamine [cytoplasm] | several | - | non-geneassociatedreaction | -
CITLACap | Citrate [extracellular] + L-Lactate [cytoplasm] => Citrate [cytoplasm] + L-Lactate [extracellular] | several | - | non-geneassociatedreaction | -
L__LACt2: L-LACt2 | H+ [extracellular] + L-Lactate [extracellular] <=> H+ [cytoplasm] + L-Lactate [cytoplasm] | several | - | no_Lb_equivalent | -
MALLACap | L-Lactate [cytoplasm] + L-Malate [extracellular] => L-Lactate [extracellular] + L-Malate [cytoplasm] | several | - | LbDm2_0464 or LbDm2_1780 or LbDm2_0464 | -
GLYCt: Glycerol transport via channel | Glycerol [cytoplasm] <=> Glycerol [extracellular] | several | - | LbDm2_0824 or LbDm2_1410 or LbDm2_0824 or LbDm2_0824 or LbDm2_0824 | -
GLYCt1 | Glycerol [extracellular] => Glycerol [cytoplasm] | several | - | LbDm2_0824 or LbDm2_0824 or LbDm2_1410 or LbDm2_1544 or LbDm2_0824 | -
PACALDt: Phenylacetaldehyde transport  extracellular | Phenylacetaldehyde [cytoplasm] <=> Phenylacetaldehyde [extracellular] | several | - | non-geneassociatedreaction | -
PACALDt2rpp: Phenylacetaldehyde reversible transport via proton symport | H+ [extracellular] + Phenylacetaldehyde [extracellular] <=> H+ [cytoplasm] + Phenylacetaldehyde [cytoplasm] | several | - | - | -
PEAt: Phenylethylalcohol transport | Phenylethyl alcohol [cytoplasm] <=> Phenylethyl alcohol [extracellular] | several | - | non-geneassociatedreaction | -
PEAt2rpp | Phenylethyl alcohol [extracellular] <=> Phenylethyl alcohol [cytoplasm] | several | - | - | -
THMabc: Thiamine transport via ABC system | ATP [cytoplasm] + H2O [cytoplasm] + Thiamin [extracellular] => ADP [cytoplasm] + H+ [cytoplasm] + Phosphate [cytoplasm] + Thiamin [cytoplasm] | several | - | LbDm2_1385 and LbDm2_1386 | -
THMt | H+ [cytoplasm] + Thiamin [cytoplasm] <=> H+ [extracellular] + Thiamin [extracellular] | several | - | LbDm2_0904 | -